Reaction: guanine (MNXM733114) [side 1] = guanine (MNXM733114) [side 2]
Mass and charge balanced. Transport between compartments.
Compounds:
- guanine (MNXM733114; chebi:16235), C5H5N5O, charge 0, SMILES NC1=NC2=C(N=CN2)C(=O)N1

The same reaction in each source database:
- BiGG: Guanine [model boundary] = Guanine [extracellular]
- BiGG: Guanine [cytosol] = Guanine [extracellular]
- BiGG: Guanine [periplasm] = Guanine [extracellular]
- BiGG: Guanine [mitochondrion] = Guanine [cytosol]
- BiGG: Guanine [cytosol] = Guanine [periplasm]
- Rhea: guanine(out) = guanine(in)
- SABIO-RK: Guanine [inside] <=> Guanine [outside]
- ModelSEED: Guanine [inside] = Guanine [outside]
- ModelSEED: Guanine [outside] = Guanine [inside]
- VMH: Guanine [extracellular] => Guanine [cytosol]
- VMH: Guanine [extracellular] => Guanine [periplasm]
- VMH: Guanine [periplasm] => Guanine [cytosol]

Names: Guanine exchange; Guanine transport; Guanine transport via diffusion (extracellular to periplasm); Guanine mitochondrial transport via diffusion; Guanine transport via diffusion (periplasm); EX_gua_e; GUAtex; Guanine transport via diffusion; Guaninetransport; guanine transport via diffusion; GUAtpp; guanine mitochondrial transport via diffusion; GUAtm; GUAt; TR_met867_c_v; TR_met867_c_p

Source identifiers: BiGG EX_gua_e, BiGG GUAt, BiGG GUAtex, BiGG GUAtm, BiGG GUAtpp, Rhea 71531, SABIO-RK 12299, ModelSEED rxn08682, ModelSEED rxn08683, ModelSEED rxn09746, ModelSEED rxn10142, ModelSEED rxn33172, ModelSEED rxn33177, VMH GUAt, VMH GUAtex, VMH GUAtpp
MetaNetX MNXR191959
